A compound

[Properties]
  Formula: C8H12ClN7O
  Exact mass: 257.0792
  Mol weight: 257.6802

Name of this compound: 6-Chloro-3,5-diaminopyrazine-3-carboxamide
KEGG compound C13753
Also called: CDPC

[Cross-references]
  CAS: 1144-27-0
  PubChem: 586342
  ChEBI: 34467
  NIKKAJI: J2.786.241A
